Putative electron transport protein YgfS (ygfS, b2886, UniProt Q46819)

Organism: Escherichia coli K-12 MG1655
General function: anaerobic respiration

Gene Ontology
Function: 4 iron, 4 sulfur cluster binding; anaerobic respiration; electron carrier activity; membrane; metal ion binding; oxidoreductase activity